Pentetic Acid
Rattus norvegicus, Comparative Toxicogenomics Database, MeSH D004369

Pentetic Acid results in decreased expression of mRNA:
- Mt1a (PMID 21636019)

Interactions in context:
- Pentetic Acid promotes the reaction [Alitretinoin promotes the reaction [Triiodothyronine results in increased expression of GH1 mRNA]] (PMID 10720163)
- Pentetic Acid promotes the reaction [Alitretinoin results in increased expression of GH1 mRNA] (PMID 10720163)
- Pentetic Acid promotes the reaction [Tretinoin promotes the reaction [Triiodothyronine results in increased expression of GH1 mRNA]] (PMID 10720163)
- Pentetic Acid promotes the reaction [Tretinoin results in increased expression of GH1 mRNA] (PMID 10720163)
- Pentetic Acid promotes the reaction [Triiodothyronine promotes the reaction [Alitretinoin results in increased expression of GH1 mRNA]] (PMID 10720163)
- Pentetic Acid promotes the reaction [Triiodothyronine promotes the reaction [Tretinoin results in increased expression of GH1 mRNA]] (PMID 10720163)
- Pentetic Acid promotes the reaction [Triiodothyronine results in increased expression of GH1 mRNA] (PMID 10720163)
- Zinc inhibits the reaction [Pentetic Acid promotes the reaction [Alitretinoin promotes the reaction [Triiodothyronine results in increased expression of GH1 mRNA]]] (PMID 10720163)
- Zinc inhibits the reaction [Pentetic Acid promotes the reaction [Alitretinoin results in increased expression of GH1 mRNA]] (PMID 10720163)
- Zinc inhibits the reaction [Pentetic Acid promotes the reaction [Tretinoin promotes the reaction [Triiodothyronine results in increased expression of GH1 mRNA]]] (PMID 10720163)
- Zinc inhibits the reaction [Pentetic Acid promotes the reaction [Tretinoin results in increased expression of GH1 mRNA]] (PMID 10720163)
- Zinc inhibits the reaction [Pentetic Acid promotes the reaction [Triiodothyronine promotes the reaction [Alitretinoin results in increased expression of GH1 mRNA]]] (PMID 10720163)
- Zinc inhibits the reaction [Pentetic Acid promotes the reaction [Triiodothyronine promotes the reaction [Tretinoin results in increased expression of GH1 mRNA]]] (PMID 10720163)
- Zinc inhibits the reaction [Pentetic Acid promotes the reaction [Triiodothyronine results in increased expression of GH1 mRNA]] (PMID 10720163)
- Pentetic Acid inhibits the reaction [Zinc Sulfate results in decreased expression of IGF1 mRNA] (PMID 9685221)
- Pentetic Acid affects the reaction [SLC30A1 protein affects the transport of Zinc] (PMID 21775119)
- Pentetic Acid promotes the reaction [[TXNRD1 protein co-treated with NADP] results in increased abundance of Superoxides] (PMID 20457604)

Effects on cell and tissue processes:
- Pentetic Acid inhibits the reaction [N-(3-oxododecanoyl)homoserine lactone results in increased zinc ion import across plasma membrane], in Thymus Gland, Cells, Cultured (PMID 29223568)
